Reaction: Acetyl-CoA + Alcohol <-> Coenzyme A + Acetyl ester (SABIO-RK)
KEGG Reaction: R00627